A mathematical model

Component PKC
  values: kf1 = 1 per s, kb1 = 50 per s, kf2 = 2e-10 per um s, kb2 = 0.1 per s, kf3 = 1.2705 per s, kb3 = 3.5026 per s, kf4 = 2e-09 per um s, kb4 = 0.1 per s, kf5 = 1 per s, kb5 = 0.1 per s, kf6 = 2 per s, kb6 = 0.2 per s, kf7 = 1e-06 per um s, kb7 = 0.5 per s, kf8 = 1.3333e-08 per um s, kb8 = 8.6348 per s, kf9 = 1e-09 per um s, kb9 = 0.1 per s, kf10 = 3e-08 per um s, kb10 = 2 per s, PKC_i = 1 um, AA = 1 um, DAG = 0.1 um, Ca = 0.1 um, DAGPKC = 0 um, AADAGPKC = 0 um, DAGCaPKC = 0 um, CaPKC = 0 um, PKC_a = 0 um
  d(PKC_i)/dt = (-PKC_i) * kf1 + PKC_a * kb1 - PKC_i * AA * kf2 + PKC_a * kb2 - PKC_i * DAG * kf9 + DAGPKC * kb9 - PKC_i * Ca * kf7 + CaPKC * kb7
  d(DAGPKC)/dt = PKC_i * DAG * kf9 - DAGPKC * kb9 - DAGPKC * AA * kf10 + AADAGPKC * kb10
  d(AADAGPKC)/dt = DAGPKC * AA * kf10 - AADAGPKC * kb10 - AADAGPKC * kf6 + PKC_a * kb6
  d(CaPKC)/dt = PKC_i * Ca * kf7 - CaPKC * kb7 - CaPKC * kf3 + PKC_a * kb3 - CaPKC * AA * kf4 + PKC_a * kb4 - DAG * CaPKC * kf8 + DAGCaPKC * kb8
  d(DAGCaPKC)/dt = DAG * CaPKC * kf8 - DAGCaPKC * kb8 - DAGCaPKC * kf5 + PKC_a * kb5
  d(PKC_a)/dt = PKC_i * kf1 - PKC_a * kb1 + PKC_i * AA * kf2 - PKC_a * kb2 + CaPKC * kf3 - PKC_a * kb3 + CaPKC * AA * kf4 - PKC_a * kb4 + DAGCaPKC * kf5 - PKC_a * kb5 + AADAGPKC * kf6 - PKC_a * kb6
  d(AA)/dt = (-PKC_i) * AA * kf2 + PKC_a * kb2 - CaPKC * AA * kf4 + PKC_a * kb4 - DAGPKC * AA * kf10 + AADAGPKC * kb10
  d(DAG)/dt = (-PKC_i) * DAG * kf9 + DAGPKC * kb9 - DAG * CaPKC * kf8 + DAGCaPKC * kb8
  d(Ca)/dt = (-PKC_i) * Ca * kf7 + CaPKC * kb7

This is Emergent properties of networks of biological signaling pathways (CellML model, repository biosimulations/biosimulations-physiome).

Publication: PMID 9888852

This particular version of the CellML model describes the PKC pathway component of the Bhalla-Iyengar model. This model is able to be solved but does not give the correct results as it is not connected to the other modules of the pathway. ValidateCellML verifies this model as valid CellML but detects unit inconsistencies.
ABSTRACT: Many distinct signaling pathways allow the cell to receive, process, and respond to information. Often, components of different pathways interact, resulting in signaling networks. Biochemical signaling networks were constructed with experimentally obtained constants and analyzed by computational methods to understand their role in complex biological processes. These networks exhibit emergent properties such as integration of signals across multiple time scales, generation of distinct outputs depending on input strength and duration, and self-sustaining feedback loops. Feedback can result in bistable behavior with discrete steady-state activities, well-defined input thresholds for transition between states and prolonged signal output, and signal modulation in response to transient stimuli. These properties of signaling networks raise the possibility that information for "learned behavior" of biological systems may be stored within intracellular biochemical reactions that comprise signaling pathways.
The original paper reference is cited below:
Emergent properties of networks of biological signaling pathways. Bhalla US, Iyengar R. Science 1999 Jan 15; 283(5400); 381-7. PubMed ID: 9888852